Pathway figure: Analysis of cell cycle pathways and differentially expressed genes because of different levels of PFESA-BP2 exposure
Paper: Dose-Dependent PFESA-BP2 Exposure Increases Risk of Liver Toxicity and Hepatocellular Carcinoma. Grace Kostecki, et al. Curr Issues Mol Biol. 2025 Feb;47(2). PMC11854358, F8
Text mining of the figure suggests these Homo sapiens genes: CDK4, MAD2L1, EGR1, TACC3, SOCS2, ECT2, PRC1, BMF, MYC, MCM2, CCNA2, CDK1, CDK2, TOP2A

Caption: The analysis of cell cycle pathways and differentially expressed genes because of different levels of PFESA-BP2 exposure. (A) A heat map of cell cycle pathways across all 4 PFESA-BP2 doses (in mg/kg-day) as generated by Qiagen IPA. Pathways with z-scores ≤ −1.5 were categorized as inhibited (blue) and z-scores ≥ 1.5 as activated (orange). (B) Diverse mechanisms are considered for the involvement of transcription factor MYC in cell cycle activation as a result of PFESA-BP2 exposure. Proposed mechanisms involve the overexpression of genes (indicated in green) involved in DNA replication in the S phase, phosphorylation of substrates associated with transition to mitosis, mitotic spindle attachment and formation, and contractile ring formation. Other mechanisms also involve the inhibition of genes (indicated in red) in the G1 phase involved in growth arrest, growth factor signal inhibition, and apoptosis
